# TNFRSF10B
Organism: Homo sapiens
Protein name: Tumor necrosis factor receptor superfamily member 10B

Receptors in cell-cell communication lists:
1. TNFSF10 (Tumor necrosis factor ligand superfamily member 10): listed by HPMR (via LIANA), OmniPath ligrecextra; most lists have ligand and receptor the other way round; PMID 20097879, 10894161, 20103630, 11094155, 10549288, 15766588, 22266862, 9311998, 21822306, 21525171, 9325248, 10894160, 16227629, 10542098, 21459798, 19427028, 16189514, 9242610, 15688023, 22585859, 25043603, 12628743, 23678861, 10893238, 15110168